Organism: Homo sapiens
Source: CellTypist, cell subtype

Members (7):
FLT3, FMO2, FOXH1, LTB, NPTX2, PAGE5, RUNX2

Category: ELP